Fmrp-Lgl complex
Mus musculus, CORUM

The Fmrp/Lgl/mRNA complex is developmentally regulated in mice.

Functions: synapse assembly
Disease: FMR1 gene is involved in Fragile X syndrome.
Cell line: brain
Purification: coimmunoprecipitation
Reference: PMID 15621528

Subunits (2):
- Llgl1 (LLGL1 scribble cell polarity complex component): Lethal
- Fmr1 (fragile X messenger ribonucleoprotein 1): Synaptic functional regulator FMR1
